Reaction: H2O + GMP <-> Phosphate + Guanosine (SABIO-RK)

Bos taurus: 5'-nucleotidase (EC 3.1.3.5). Source: Biochemical and mass spectrometric characterization of soluble ecto-5'-nucleotidase from bull seminal plasma (PMID 12608891).
  H2O + GMP => Phosphate + Guanosine; tissue prostate fluid; rate law Michaelis-Menten; pH 7.5, 37 °C; Km(GMP) 0.00022 ± 1.2e-05 M, Vmax/Km(GMP) 0.6635 ± 0.07633 katal M^-1 g^-1, Vmax 0.000146 ± 6.5e-06 katal g^-1, concentration(unknown compound) 1.6e-05 to 2.6e-05 mg/ml
  H2O + GMP => Guanosine + Phosphate; tissue prostate fluid; rate law Michaelis-Menten; pH 7.5, 37 °C; Vmax 0.001605 ± 8.917e-05 katal g^-1, concentration(unknown compound) 1.6e-05 to 2.6e-05 mg/ml, Km(GMP) 9e-05 ± 9e-06 M, Vmax/Km(GMP) 17.84 ± 0.9979 katal M^-1 g^-1
  GMP + H2O => Phosphate + Guanosine; tissue prostate fluid; rate law Michaelis-Menten; pH 7.5, 37 °C; Vmax 0.00084 ± 4.533e-05 katal g^-1, concentration(unknown compound) 1.6e-05 to 2.6e-05 mg/ml, Vmax/Km(GMP) 5.25 ± 0.2083 katal M^-1 g^-1, Km(GMP) 0.00016 ± 7e-06 M
  H2O + GMP => Phosphate + Guanosine; tissue prostate fluid; rate law Michaelis-Menten; pH 7.5, 37 °C; Km(GMP) 7e-05 ± 7e-06 M, Vmax/Km(GMP) 13.6 ± 0.5093 katal M^-1 g^-1, Vmax 0.000952 ± 0.0001033 katal g^-1, concentration(unknown compound) 1.6e-05 to 2.6e-05 mg/ml
Bos taurus: 5'-nucleotidase (EC 3.1.3.5), NT5E (Q05927). Source: Purification and properties of bovine liver plasma membrane 5' nucleotidase (PMID 6317380).
  GMP + H2O => Guanosine + Phosphate; tissue liver; pH 7.4, 37 °C; concentration(GMP) 1e-05 to 0.001 M, concentration(unknown compound) 0.0925 mg/ml, Vmax 5e-06 mol s^-1 g^-1, Km(GMP) 7.12e-05 M
  GMP + H2O => Guanosine + Phosphate; tissue liver; pH 7.4, 37 °C; concentration(GMP) 1e-05 to 0.001 M, concentration(unknown compound) 0.0001 mg/ml, Vmax 0.003433 mol s^-1 g^-1, Km(GMP) 4.16e-05 M
Drosophila melanogaster: 5'-nucleotidase (EC 3.1.3.5), cN-IIIB (Q9W197). Source: Identification of Drosophila and human 7-methyl GMP-specific nucleotidases (PMID 23223233).
  GMP + H2O => Guanosine + Phosphate; rate law Michaelis-Menten; recombinant; pH 7.5, 25 °C; concentration(unknown compound) 1.38e-08 to 5.5e-08 M, kcat/Km(GMP) 1e+04 M^-1 s^-1, Vmax 2.5e-05 mol s^-1 g^-1, Km(GMP) 0.000102 M, kcat 0.88 s^-1, concentration(GMP) 4e-06 to 0.003 M
Escherichia coli: acid phosphatase (EC 3.1.3.2), aphA (P0AE22). Source: Biochemical characterization of the class B acid phosphatase (AphA) of Escherichia coli MG1655 (PMID 16297670).
  GMP + H2O => Guanosine + Phosphate; rate law Michaelis-Menten; recombinant; pH 6, 37 °C; kcat 65 s^-1, concentration(unknown compound) 1.42e-08 M, Km(GMP) 1.5e-05 M, kcat/Km(GMP) 4.3e+06 M^-1 s^-1
Escherichia coli: 5'-nucleotidase (EC 3.1.3.5).
  H2O + GMP => Phosphate + Guanosine; rate law Michaelis-Menten; pH 7, 37 °C; concentration(GMP) 5e-06 to 0.002 M, kcat 11 ± 0.87 s^-1, concentration(Mn2+) 0.0005 M, kcat/Km(GMP) 4.23e+04 M^-1 s^-1, Vmax 0.0003733 ± 2.967e-05 mol s^-1 g^-1, concentration(unknown compound) 0.00125 to 0.01 mg/ml, Km(GMP) 0.00026 ± 5e-05 M
Helicobacter pylori: 5'-nucleotidase (EC 3.1.3.5), hppA (Q6UC93). Source: The class C acid phosphatase of Helicobacter pylori is a 5' nucleotidase (PMID 14680961).
  GMP + H2O => Phosphate + Guanosine; activated by Cu2+; rate law Michaelis-Menten; recombinant; pH 4.6, 37 °C; Vmax 7.139e-06 mol s^-1 g^-1, concentration(GMP) 2e-05 to 0.01 M, Km(GMP) 0.00055 ± 0.00012 M, concentration(Cu2+) 0.0001 M
Homo sapiens: acid phosphatase (EC 3.1.3.2), ACP3 (P15309). Source: Purification and characterization of a new human prostatic acid phosphatase isoenzyme (PMID 6404297).
  H2O + GMP => Guanosine + Phosphate; tissue prostate fluid; rate law Michaelis-Menten; pH 5.5, 37 °C; Km(GMP) 0.0015 M
  GMP + H2O => Guanosine + Phosphate; tissue prostate fluid; rate law Michaelis-Menten; pH 5.5, 37 °C; Km(GMP) 0.0033 M
Homo sapiens: 5'-nucleotidase (EC 3.1.3.5).
  GMP + H2O => Phosphate + Guanosine; rate law Michaelis-Menten; pH 6.5, 37 °C; Km(GMP) 0.00064 M, concentration(GMP) 0.0001 to 0.009 M, concentration(Mg2+) 0.05 M, Vmax 2.45e-05 mol s^-1 g^-1
Homo sapiens: 5'-nucleotidase (EC 3.1.3.5). Source: Human placental cytoplasmic 5'-nucleotidase. Kinetic properties and inhibition (PMID 3001058).
  H2O + GMP => Phosphate + Guanosine; tissue placenta; rate law Michaelis-Menten; pH 7.4, 37 °C; Km(GMP) 1.7e-05 M, concentration(unknown compound) 0.001 to 0.0167 mg/ml, concentration(GMP) 5e-06 to 0.0001 M, Vmax 0.0002667 mol s^-1 g^-1
Homo sapiens: 5'-nucleotidase (EC 3.1.3.5), NT5C3B (Q969T7). Source: Identification of Drosophila and human 7-methyl GMP-specific nucleotidases (PMID 23223233).
  H2O + GMP => Phosphate + Guanosine; rate law Michaelis-Menten; recombinant; pH 7.5, 37 °C; concentration(unknown compound) 2.9e-08 to 2.51e-07 M, Km(GMP) 0.000355 M, Vmax 2.167e-06 mol s^-1 g^-1, kcat/Km(GMP) 200 M^-1 s^-1, kcat 0.07 s^-1, concentration(GMP) 4e-06 to 0.003 M
Rattus norvegicus: 5'-nucleotidase (EC 3.1.3.5).
  H2O + GMP => Phosphate + Guanosine; rate law Michaelis-Menten; pH 6.5, 37 °C; Km(GMP) 0.0007 M, Vmax 0.0003517 mol s^-1 g^-1, concentration(Na+) 0.5 M, concentration(Mg2+) 0.05 M
  GMP + H2O => Guanosine + Phosphate; rate law Michaelis-Menten; pH 6.5, 37 °C; concentration(Mg2+) 0.05 M, Vmax 0.0003517 mol s^-1 g^-1, Km(GMP) 0.0021 M
  H2O + GMP => Guanosine + Phosphate; rate law Michaelis-Menten; pH 6.5, 37 °C; Vmax 0.0003517 mol s^-1 g^-1, concentration(Mg2+) 0.05 M, concentration(Phosphate) 0.001 M, Km(GMP) 0.0079 M
Rattus norvegicus: 5'-nucleotidase (EC 3.1.3.5), Nt5c3b (Q6AYP7). Source: Purification and some properties of cytosol 5'-nucleotidase from rat liver (PMID 6260203).
  H2O + GMP => Phosphate + Guanosine; tissue liver; activated by ATP, Mg2+; rate law Michaelis-Menten; pH 6.5, 37 °C; concentration(ATP) 0.005 M, concentration(Mg2+) 0.05 M, Km(GMP) 0.0003 M, Vmax 0.001195 mol s^-1 g^-1